MNXR161883: Phospholipid: diacylglycerol acyltransferase (16:0/20:4(5Z,8Z,11Z,14Z)/16:0)

Reaction: 1,2-Diacyl-sn-glycerol(16:0/20:4(5Z,8Z,11Z,14Z)) (MNXM1091516) + Phosphatidylethanolamine(14:0/16:0) (MNXM1093835) = Triacylglycerol (16:0/20:4(5Z,8Z,11Z,14Z)/16:0) (MNXM1094179) + 1-tetradecanoyl-sn-glycero-3-phosphoethanolamine (MNXM1369092)
Not balanced or not checked.
Compounds:
- 1,2-Diacyl-sn-glycerol(16:0/20:4(5Z,8Z,11Z,14Z)) (MNXM1091516; biggM:12dgr160204n6)
- Phosphatidylethanolamine(14:0/16:0) (MNXM1093835; biggM:pe140160)
- Triacylglycerol (16:0/20:4(5Z,8Z,11Z,14Z)/16:0) (MNXM1094179; biggM:tag160204n6160)
- 1-tetradecanoyl-sn-glycero-3-phosphoethanolamine (MNXM1369092; chebi:84299), C19H40NO7P, charge 0, SMILES CCCCCCCCCCCCCC(=O)OC[C@@H](O)COP(=O)([O-])OCC[NH3+]

The same reaction in each source database:
- BiGG PLDAGAT_PALM_ARA_PALM_PE_9_c (Phospholipid: diacylglycerol acyltransferase (16:0/20:4(5Z,8Z,11Z,14Z)/16:0)): 1-Acyl-sn-glycero-3-phosphoethanolamine (n-C14:0) + Triacylglycerol (16:0/20:4(5Z,8Z,11Z,14Z)/16:0) = 1,2-Diacyl-sn-glycerol(16:0/20:4(5Z,8Z,11Z,14Z)) + Phosphatidylethanolamine(14:0/16:0)
